Pathway figure: Schematic depiction of ER stress signaling in sepsis, trauma and I/R injury
Paper: Endoplasmic Reticulum Stress in Sepsis. Mohammad Moshahid Khan, et al. Shock. ;44(4):294-304. PMC4575622, Figure 3

Caption: Schematic depiction of ER stress signaling in sepsis, trauma and I/R injury. Abundant production of cytokines, hypoxia, ROS and calcium influx are the hallmark of these diseases. ER stress and UPR are initially an adoptive response and aim to protect the cells from these threats. If the stress is prolonged, or the adaptive response fails, sustained ER stress leads to activation of UPR and up regulation of inflammatory and proapoptotic signaling pathway via activation of CHOP and caspase-12. Upregualtion of CHOP and caspase-12 could lead to cell death and organ dysfunction.
